Reaction: UDP + Keratan sulfate I biosynthesis, precursor 15 = UDP-alpha-D-galactose + Keratan sulfate I biosynthesis, precursor 14
Not balanced or not checked.

The same reaction in each source database:
- BiGG: H+ + Keratan sulfate I biosynthesis, precursor 15 + UDP C9H11N2O12P2 = UDPgalactose + Keratan sulfate I biosynthesis, precursor 14

Names: Beta-N-acetylglucosaminylglycopeptide beta-1,4-galactosyltransferase, Golgi

Source identifiers: BiGG G14T10g
MetaNetX MNXR99802
